MNXR170126: reaction in the MetaNetX namespace

Reaction: diphosphate + 2-hydroxy-7,8-dihydropteroate = 4-aminosalicylate + (7,8-dihydropterin-6-yl)methyl diphosphate
Mass and charge balanced.
Compounds:
- diphosphate (MNXM11; chebi:33019), HO7P2, charge -3, SMILES [H]OP(=O)([O-])OP(=O)([O-])[O-]
- 2-hydroxy-7,8-dihydropteroate (MNXM745325; chebi:137600), C14H13N6O4, charge -1, SMILES NC1=NC2=C(N=C(CNC3=CC=C(C(=O)[O-])C(O)=C3)CN2)C(=O)N1
- 4-aminosalicylate (MNXM159166; chebi:137598), C7H6NO3, charge -1, SMILES NC1=CC=C(C(=O)[O-])C(O)=C1
- (7,8-dihydropterin-6-yl)methyl diphosphate (MNXM727068; chebi:72950), C7H8N5O8P2, charge -3, SMILES NC1=NC2=C(N=C(COP(=O)([O-])OP(=O)([O-])[O-])CN2)C(=O)N1

The same reaction in each source database:
- Rhea 53732: 4-aminosalicylate + (7,8-dihydropterin-6-yl)methyl diphosphate = 2-hydroxy-7,8-dihydropteroate + diphosphate
